Overall hypothetical outline of integrated approach of distinct signalling axis for the stimulation of coagulatory mechanism during Covid-19 infection a
An Integrated Approach of the Potential Underlying Molecular Mechanistic Paradigms of SARS-CoV-2-Mediated Coagulopathy. Anmol Goyal, et al. Indian J Clin Biochem. 2021 Apr 15 :1-17. PMC8047580, Fig. 5

The overall hypothetical outline of integrated approach of distinct signalling axis for the stimulation of coagulatory mechanism during Covid-19 infection a. The infection of SARS-CoV-2 in the lungs generates a condition of hypoxia followed by the activation of PI3K/Akt/mTOR signallingwhich ultimately stimulates HIF-1 by forming a complex of HIF-1α and HIF-1β in combination with transactivators including CBP and P300, b. The activated HIF-1 complex turns on the direct expression of VEGF, essential for the process of angiogenesis, c. HIF-1 also triggers expression of NF-κB, a transcription factor by activating of IKK complex (IKKα, IKKβ and IKKγ) to phosphorylate the inhibitor of the classical pathway (IκBα), resulting degradation by its proteasomes. The transcriptionally active classical NF-κB heterodimer (p50:p65) then gets free to enter the nucleus and affect transcription of inflammatory genes, d. Simultaneously, HIF-1 also enhances apoptotic response by facilitating mitochondria to release cytochrome C and activates caspase 3. Likewise, HIF-1 can activate BNIP3 which binds Bcl-2/Bcl-xl and activates proapoptotic protein, Bax. HIF-1 also causes the stabilization of p53, required for apoptosis. JNK/SAPK signalling activated by HIF-1 can also initiate apoptotic cascade through an unknown mechanism. These signalling activation by HIF-1 can trigger the process of apoptosis, followd by PS externalization, Collectively, hypoxia induced mechanisms including inflammation, angiogenesis and apoptosis can further direct to the establishment of thrombotic cascades. The dashed arrow ( ) indicates mechanistic pathway undergo through numerous steps and solid arrow ( ) illustrates transfer of signal from one active compound to another compound. Green arrow ( ) shows activation whereas red blunt arrow ( ) depicts inhibition. Abbreviations- Covid 19– coronavirus disease 19, SARS-CoV-2– severe acute respiratory syndrome coronavirus 2, NF-κB– nuclear factor- kappa B, IKK– inhibitor of nuclear factor- kappa-B kinase, IKKα– inhibitor of nuclear factor- kappaB kinase subunit alpha, IKKβ– inhibitor of nuclear factor- kappa-B kinase subunit beta, IKKγ– inhibitor of nuclear factor- kappaB kinase subunit gamma, HIFs– hypoxia inducible factors, HIFs-α and β– hypoxia inducible factors α and β, PI3K– phosphoinositide- 3-kinases, AKT/PKB– protein kinase B, mTOR– the mammalian target of rapamycin, CBP– CREB binding protein, p300– E1A binding protein 300, VEGF– vascular endothelial growth factor, BNIP3– B-cell lymphoma 2 (Bcl-2) adenovirus E1B interacting protein 3, Bcl-2– B-cell lymphoma 2, Bcl-xl– B-cell lymphoma xl, JNK– c-Jun NH2-terminal kinase, SAPK– stress activated protein kinase, PS– phosphatidylserine
